YNCD0005C (SGD:S000006739)
Organism: Saccharomyces cerevisiae S288C
Type: Gene Ontology causal activity model

Annotated activities:
- YNCD0005C acts in translational elongation [curator inference: PMID 9023104]
- YNCD0005C has triplet codon-amino acid adaptor activity [match to sequence model: PMID 9023104]
Other statements:
- YNCD0005C (located in cytosol) [curator inference: PMID 9023104]